RUFY3 (RUN and FYVE domain containing 3)
Signalling relations curated in SPIKE. Organism: Homo sapiens.

Upstream: MYC inhibits (-) RUFY3 by transcription regulation. MYC putative target genes [Zeller 2006, PMID 17093053]
Interacts with: UNC119 (Y2H) [PMID 16169070, 17145710]